Participants:
- (8Z,11Z,14Z)-heptadecatrienal: CHEBI:76151; formula C17H28O, charge 0; SMILES CC/C=C\C/C=C\C/C=C\CCCCCCC=O
- A [hydrogen acceptor]: CHEBI:13193; formula R, charge 0; SMILES *
- H2O [water]: CHEBI:15377; formula H2O, charge 0; SMILES O
- (8Z,11Z,14Z)-heptadecatrienoate: CHEBI:76152; formula C17H27O2, charge -1; SMILES CC/C=C\C/C=C\C/C=C\CCCCCCC(=O)[O-]
- AH2 [hydrogen donor]: CHEBI:17499; formula H2R, charge 0; SMILES [H]*[H]
- H(+) [hydron]: CHEBI:15378; formula H, charge 1; SMILES [H+]
Reaction SMILES (left to right): [H]C(=O)CCCCCC/C=C\C/C=C\C/C=C\CC.*.[H]O[H]>>CC/C=C\C/C=C\C/C=C\CCCCCCC(=O)[O-].[H]*[H].[H+]
Status: approved, chemically balanced.

Literature: PMID:10455113, PMID:12432929

These participants make up RHEA:19113: (8Z,11Z,14Z)-heptadecatrienal + A + H2O = (8Z,11Z,14Z)-heptadecatrienoate + AH2 + H(+)
